Reaction: L-alanine:3-oxopropanoate aminotransferase
KEGG reaction R00907

Equation:
L-Alanine + 3-Oxopropanoate <=> Pyruvate + beta-Alanine

Compounds:
  Pyruvate (C00022, C3H4O3)
  L-Alanine (C00041, C3H7NO2)
  beta-Alanine (C00099, C3H7NO2)
  3-Oxopropanoate (C00222, C3H4O3)

Substrate-product pairs:
  Pyruvate / L-Alanine (RC00008)
  beta-Alanine / 3-Oxopropanoate (RC00062)

Pathways:
  beta-Alanine metabolism (map00410)
  Propanoate metabolism (map00640)
  Metabolic pathways (map01100)

Enzymes:
  beta-alanine---pyruvate transaminase (EC 2.6.1.18)

Orthologs:
  beta-alanine--pyruvate transaminase (K00822)

Cross-references:
  RHEA: 14080
